Organism: Escherichia coli K-12

## Transport
L-Phenylalanine: Cytosol => Periplasmic Space; transporter in Inner Membrane
L-Leucine: Cytosol => Periplasmic Space; transporter in Inner Membrane
L-Methionine: Cytosol => Periplasmic Space; Hydrogen Ion: Cytosol <= Periplasmic Space; transporter in Inner Membrane
L-Tyrosine: Cytosol => Periplasmic Space; transporter in Inner Membrane

Enzyme or complex: Transporter: L-amino acid efflux transporter (Uncharacterized protein YbjE, ybjE, UniProt P75826)